Relations of Homo sapiens FAM110A in Comparative Toxicogenomics Database, through Pathway Commons

FAM110A is affected by 2,3,7,8-tetrachlorodibenzodioxine [PMID 21570461, 22574217]; CH-223191 [PMID 28655636]; FR900359 [PMID 37730182]; N(alpha)-methyl-L-tryptophan [PMID 31054353]; acrylamide [PMID 32763439]; aflatoxin B1 [PMID 22100608]; aristolochic acid A [PMID 33212167]; benzo[a]pyrene [PMID 25908611, 27901495, 32234424]; butan-1-ol [PMID 29432896]; calcitriol [PMID 26485663]; carbamazepine [PMID 25979313]; copper(II) sulfate [PMID 19549813]; gallic acid [PMID 34408198]; leflunomide [PMID 28988120]; methyl methanesulfonate [PMID 23649840]; propanal [PMID 26079696]; sunitinib [PMID 31533062]; tunicamycin [PMID 22378314]; valproic acid [PMID 25979313, 29154799].